# Cd74+Cxcr4
Organism: Mus musculus

Ligands in cell-cell communication lists:
Mif (Macrophage migration inhibitory factor): listed by CellChatDB v2, LIANA mouse consensus; MIF signalling; secreted signaling; PMID 29637711, 24760155